L-valine biosynthesis in Acinetobacter baylyi (strain ATCC 33305 / BD413 / ADP1)

Class: Amino-acid biosynthesis

Sub-pathway: L-valine from pyruvate
Step 2 of 4: Ketol-acid reductoisomerase (NADP(+)), gene ilvC (ACIAD3102), UniProt Q6F821, EC 1.1.1.86
  (2R)-2,3-dihydroxy-3-methylbutanoate + NADP(+) = (2S)-2-acetolactate + NADPH + H(+) [RHEA:22068]
  (2R,3R)-2,3-dihydroxy-3-methylpentanoate + NADP(+) = (S)-2-ethyl-2-hydroxy-3-oxobutanoate + NADPH + H(+) [RHEA:13493]
  Cofactors: Mg(2+)
  Function: Involved in the biosynthesis of branched-chain amino acids (BCAA). Catalyzes an alkyl-migration followed by a ketol-acid reduction of (S)-2-acetolactate (S2AL) to yield (R)-2,3-dihydroxy-isovalerate. In the isomerase reaction, S2AL is rearranged via a Mg-dependent methyl migration to produce 3-hydroxy-3-methyl-2-ketobutyrate (HMKB). In the reductase reaction, this 2-ketoacid undergoes a metal-dependent reduction by NADPH to yield (R)-2,3-dihydroxy-isovalerate.
  Evidence for the pathway: by sequence model
Step 3 of 4: Dihydroxy-acid dehydratase 1, gene ilvD1 (ACIAD1266), UniProt Q6FCR9, EC 4.2.1.9
  (2R)-2,3-dihydroxy-3-methylbutanoate => 3-methyl-2-oxobutanoate + H2O [RHEA:24809]
  (2R,3R)-2,3-dihydroxy-3-methylpentanoate => (S)-3-methyl-2-oxopentanoate + H2O [RHEA:27694]
  Cofactors: [2Fe-2S] cluster, Mg(2+)
  Function: Functions in the biosynthesis of branched-chain amino acids. Catalyzes the dehydration of (2R,3R)-2,3-dihydroxy-3-methylpentanoate (2,3-dihydroxy-3-methylvalerate) into 2-oxo-3-methylpentanoate (2-oxo-3-methylvalerate) and of (2R)-2,3-dihydroxy-3-methylbutanoate (2,3-dihydroxyisovalerate) into 2-oxo-3-methylbutanoate (2-oxoisovalerate), the penultimate precursor to L-isoleucine and L-valine, respectively.
  Evidence for the pathway: by sequence model
Step 3 of 4: Dihydroxy-acid dehydratase 2, gene ilvD2 (ACIAD3636), UniProt Q6F6Q0, EC 4.2.1.9
  (2R)-2,3-dihydroxy-3-methylbutanoate => 3-methyl-2-oxobutanoate + H2O [RHEA:24809]
  (2R,3R)-2,3-dihydroxy-3-methylpentanoate => (S)-3-methyl-2-oxopentanoate + H2O [RHEA:27694]
  Cofactors: [2Fe-2S] cluster, Mg(2+)
  Function: Functions in the biosynthesis of branched-chain amino acids. Catalyzes the dehydration of (2R,3R)-2,3-dihydroxy-3-methylpentanoate (2,3-dihydroxy-3-methylvalerate) into 2-oxo-3-methylpentanoate (2-oxo-3-methylvalerate) and of (2R)-2,3-dihydroxy-3-methylbutanoate (2,3-dihydroxyisovalerate) into 2-oxo-3-methylbutanoate (2-oxoisovalerate), the penultimate precursor to L-isoleucine and L-valine, respectively.
  Evidence for the pathway: by sequence model
